Reaction: CMP + Phosphatidylglycerophosphate (dihexadecanoyl, n-C16:0) = 1,2-dihexadecanoyl-sn-glycero-3-CDP + sn-glycerol 3-phosphate
Mass and charge balanced.

The same reaction in each source database:
- BiGG: CMP C9H12N3O8P + H+ + Phosphatidylglycerophosphate (dihexadecanoyl, n-C16:0) = CDP-1,2-dihexadecanoylglycerol + Glycerol 3-phosphate
- VMH: CDP-1,2-dihexadecanoylglycerol + Glycerol 3-phosphate => h + CMP + Phosphatidylglycerophosphate (dihexadecanoyl, n-C16:0)

Names: Phosphatidylglycerol synthase (n-C16:0); CDP-diacylglycerol--glycerol-3-phosphate 1-phosphatidyltransferase
EC numbers: 2.7.8.5 (CDP-diacylglycerol--glycerol-3-phosphate 1-phosphatidyltransferase)
Source identifiers: BiGG PGSA160, VMH PGSA160
MetaNetX MNXR145988
